NEUROG3 (neurogenin 3)
Homo sapiens, CollecTRI2

Regulator class: DNA-binding transcription factor
Content: signed links from curated resources and from text mining of abstracts (ExTRI2); counts in brackets are statements of an increase or a decrease

Activated targets (54):
- ABCC8 (ATP binding cassette subfamily C member 8): ExTRI2, GEREDB (2 up, 0 down); PMID 11981044, 34352411
- ALDH1B1 (aldehyde dehydrogenase 1 family member B1): ExTRI2; PMID 23142317
- BMI1 (BMI1 proto-oncogene, polycomb ring finger): ExTRI2; PMID 31341016
- CDKN1A (cyclin dependent kinase inhibitor 1A): ExTRI2 (4 up, 0 down); PMID 21173230, 31341016
- CDKN2A (cyclin dependent kinase inhibitor 2A): ExTRI2; PMID 31341016
- CLU (clusterin): ExTRI2; PMID 17512083
- CPA1 (carboxypeptidase A1): GEREDB; PMID 16896938
- DLL1 (delta like canonical Notch ligand 1): ExTRI2 (2 up, 0 down); PMID 22096075, 12403815
- DLL4 (delta like canonical Notch ligand 4): ExTRI2; PMID 12403815
- DNMT1 (DNA methyltransferase 1): ExTRI2; PMID 30620902
- GAST (gastrin): ExTRI2; PMID 23940571
- GCG (glucagon): ExTRI2 (6 up, 0 down); PMID 16809427, 18394599, 23900717, 21395400, 33473118
- GFAP (glial fibrillary acidic protein): ExTRI2; PMID 12490199
- GHRL (ghrelin and obestatin prepropeptide): ExTRI2; PMID 17355210
- HES1 (hes family bHLH transcription factor 1): ExTRI2; PMID 22096075, 24940737
- HNF1B (HNF1 homeobox B): ExTRI2; PMID 14570708
- IGF1 (insulin like growth factor 1): ExTRI2; PMID 24925797
- INS (insulin): ExTRI2, GEREDB, NTNU Curated (17 up, 0 down); PMID 16809427, 16896938, 18506085, 17299998, 20215568, 21506889, 28457793, 23562832 and 8 more
- INSM1 (INSM transcriptional repressor 1): ExTRI2, SIGNOR (10 up, 0 down); PMID 17300785, 16511571, 24940737, 19246490, 27792088, 20215568
- INSM2 (INSM transcriptional repressor 2): ExTRI2 (2 up, 0 down); PMID 21343251, 30359270
- ISL1 (ISL LIM homeobox 1): ExTRI2 (2 up, 0 down); PMID 23562832, 17355210
- KIT (KIT proto-oncogene, receptor tyrosine kinase): ExTRI2; PMID 24450812
- LGR5 (leucine rich repeat containing G protein-coupled receptor 5): ExTRI2; PMID 7209326
- LILRB1 (leukocyte immunoglobulin like receptor B1): ExTRI2; PMID 24925797
- MAFA (MAF bZIP transcription factor A): ExTRI2; PMID 18506085
- MBP (myelin basic protein): ExTRI2; PMID 12490199
- MFNG (MFNG O-fucosylpeptide 3-beta-N-acetylglucosaminyltransferase): ExTRI2; PMID 19223466
- MTOR (mechanistic target of rapamycin kinase): ExTRI2; PMID 27754935
- MYT1 (myelin transcription factor 1): ExTRI2, GEREDB (3 up, 0 down); PMID 18394599
- NEUROD1 (neuronal differentiation 1): ExTRI2, TRRUST, SIGNOR, DoRothEA_A (16 up, 0 down); PMID 16855267, 19028584, 10757813, 25901096, 22266316, 21506889, 20215568, 21490072 and 12 more
- NEUROD2 (neuronal differentiation 2): ExTRI2, GEREDB (2 up, 0 down); PMID 17924961
- NEUROG1 (neurogenin 1): SIGNOR, GEREDB (2 up, 0 down); PMID 19028584
- NEUROG3 (neurogenin 3): NTNU Curated (2 up, 2 down); PMID 14576336, 22606327, 23471965
- NHLH1 (nescient helix-loop-helix 1): SIGNOR, GEREDB (2 up, 0 down); PMID 19028584
- NKX2-2 (NK2 homeobox 2): ExTRI2 (9 up, 0 down); PMID 28071588, 18506085, 23900717, 34352411, 23562832, 14576336, 17936263, 24940737 and 4 more
- NKX6-1 (NK6 homeobox 1): ExTRI2, GEREDB (3 up, 0 down); PMID 12403815, 18506085
- NOTCH1 (notch receptor 1): ExTRI2; PMID 14641329
- NTRK2 (neurotrophic receptor tyrosine kinase 2): ExTRI2; PMID 27659207
- ONECUT1 (one cut homeobox 1): ExTRI2; PMID 16514419
- PAK3 (p21 (RAC1) activated kinase 3): ExTRI2; PMID 24163148
- PAX4 (paired box 4): ExTRI2, TFactS, NTNU Curated (9 up, 0 down); PMID 12837760, 14576336, 34352411, 17299998, 18506085, 22429991, 26319183, 12403815
- PAX6 (paired box 6): ExTRI2, GEREDB (3 up, 0 down); PMID 18506085, 12403815
- PDX1 (pancreatic and duodenal homeobox 1): ExTRI2 (8 up, 1 down); PMID 21506889, 23900717, 10903178, 28966671
- PLAG1 (PLAG1 zinc finger): ExTRI2; PMID 21294959
- PLP1 (proteolipid protein 1): ExTRI2, GEREDB (2 up, 0 down); PMID 12490199
- POMC (proopiomelanocortin): ExTRI2; PMID 21074524
- PPY (pancreatic polypeptide): ExTRI2; PMID 11272164
- RAB3B (RAB3B, member RAS oncogene family): ExTRI2; PMID 20807725
- REG1B (regenerating family member 1 beta): ExTRI2; PMID 18192873
- REG3A (regenerating family member 3 alpha): GEREDB, NTNU Curated; PMID 18192873
- RFX3 (regulatory factor X3): ExTRI2; PMID 34352411, 17229940
- SST (somatostatin): ExTRI2, GEREDB (4 up, 1 down); PMID 16809427, 16896938, 17355210, 32467243
- STRA8 (stimulated by retinoic acid 8): ExTRI2 (2 up, 0 down); PMID 24450812
- TLE3 (TLE family member 3, transcriptional corepressor): ExTRI2; PMID 22434868

Repressed targets (15):
- ARX (aristaless related homeobox): ExTRI2 (1 up, 1 down); PMID 32149367, 14561778, 27993987, 30620902
- ASH1L (ASH1 like histone lysine methyltransferase): SIGNOR (0 up, 3 down); PMID 19028584
- CCN2 (cellular communication network factor 2): ExTRI2; PMID 18616996
- CCN4 (cellular communication network factor 4): ExTRI2; PMID 18616996
- CCND1 (cyclin D1): ExTRI2, NTNU Curated (0 up, 2 down); PMID 24163148
- CDH1 (cadherin 1): ExTRI2; PMID 21287656
- NEUROD4 (neuronal differentiation 4): ExTRI2, SIGNOR, GEREDB (1 up, 3 down); PMID 19028584, 17924961
- NEUROG2 (neurogenin 2): SIGNOR, GEREDB (0 up, 3 down); PMID 19028584
- NPY (neuropeptide Y): ExTRI2 (0 up, 3 down); PMID 20127365, 21074524
- OVOL1 (ovo like transcriptional repressor 1): ExTRI2, GEREDB, NTNU Curated (0 up, 4 down); PMID 19882138
- SOX9 (SRY-box transcription factor 9): ExTRI2; PMID 22675211, 24940737
- TSC1 (TSC complex subunit 1): ExTRI2 (0 up, 5 down); PMID 25425965, 30305629, 27754935
- VSX2 (visual system homeobox 2): TRRUST, SIGNOR, GEREDB (1 up, 3 down); PMID 19028584
- YAP1 (Yes1 associated transcriptional regulator): ExTRI2; PMID 26378466
- ZBTB16 (zinc finger and BTB domain containing 16): ExTRI2; PMID 24450812

Targets with no sign in the literature, given a positive sign by the database's default rules (19):
- KCNJ11 (potassium inwardly rectifying channel subfamily J member 11): ExTRI2; PMID 34352411
- PCSK1 (proprotein convertase subtilisin/kexin type 1): ExTRI2; PMID 34352411
- PCSK6 (proprotein convertase subtilisin/kexin type 6): ExTRI2; PMID 11736660
- SLC38A5 (solute carrier family 38 member 5): ExTRI2; PMID 28011883
- SNAI2 (snail family transcriptional repressor 2): ExTRI2; PMID 21287656
- MLXIPL (MLX interacting protein like): ExTRI2; PMID 34352411
- GCK (glucokinase): ExTRI2; PMID 34352411
- RARG (retinoic acid receptor gamma): ExTRI2; PMID 25858458
- SOX4 (SRY-box transcription factor 4): ExTRI2; PMID 34352411
- CHGA (chromogranin A): ExTRI2; PMID 34352411
- LMX1B (LIM homeobox transcription factor 1 beta): ExTRI2; PMID 34352411
- SLC30A8 (solute carrier family 30 member 8): ExTRI2; PMID 34352411
- WNT9A (Wnt family member 9A): ExTRI2; PMID 26771085
- RFX6 (regulatory factor X6): ExTRI2; PMID 25901096, 24940737, 20148032
- TH (tyrosine hydroxylase): ExTRI2; PMID 21074524
- RAB27A (RAB27A, member RAS oncogene family): ExTRI2; PMID 20807725
- ATOH8 (atonal bHLH transcription factor 8): ExTRI2, NTNU Curated; PMID 21676531, 18560595
- CACNA1A (calcium voltage-gated channel subunit alpha1 A): ExTRI2; PMID 34352411
- SCG2 (secretogranin II): ExTRI2; PMID 34352411
